Type: synthetic organic

Targets:
M2 receptor [CHRM2] (antagonist, selective; pKd 9.0; human; PMID 1941609, 29515448, 32079174)
M4 receptor [CHRM4] (antagonist, selective; pKd 8.7; human; PMID 1941609, 29515448, 32079174)

Ligand: [3H]AF DX-384